PDHA1: innate immunity interactions
Curated in InnateDB. Organism: Homo sapiens.

- ADRB2 interacts with PDHA1 (physical association). coimmunoprecipitation, epithelial cell, embryonic kidney cell line, PMID 23798571; affinity chromatography technology, PMID 23798571